# Choline C-11 Drug Metabolism (SMP0130934, PW132602)

Organism: Homo sapiens
Category: Metabolite Pathway / Metabolic

## Proteins
Solute carrier organic anion transporter family member 1B1 (SLCO1B1, Q9Y6L6)

## Compounds and other labels in the diagram
Choline; Liver

## Description
Choline C-11 is a drug that is not metabolized by the human body as determined by current research and biotransformer analysis. Choline C-11 passes through the liver and is then excreted from the body mainly through the kidney.

## References
PMID 29126136, PMID 10358072, PMID 10601278, PMID 10644574